Reaction: 1,2-Diacyl-sn-glycerol(18:2(9Z,12Z)/18:3(9Z,12Z,15Z)) (MNXM1091556) + phosphate (MNXM9) = 1-9,12-octadecadienoyl-2-9,12,15-octadecatrienoyl-sn-glycerol-3-phosphate (MNXM1093566) + H2O (WATER)
Not balanced or not checked.

The same reaction in each source database:
- BiGG: Phosphate + 1,2-Diacyl-sn-glycerol(18:2(9Z,12Z)/18:3(9Z,12Z,15Z)) = H2O H2O + 1-9,12-octadecadienoyl-2-9,12,15-octadecatrienoyl-sn-glycerol-3-phosphate

Names: Phosphatidate phosphatase(18:2(9Z,12Z)/18:3(9Z,12Z,15Z))

Source identifiers: BiGG PAPA_LNA_ALNA_c
MetaNetX MNXR160260
